OptFlux repository model iCac802: Reactions with no subsystem (part 4 of 6)
Organism: Clostridium acetobutylicum ATCC 824
1203 reactions and 665 genes.

637. (24) udpg + Anteisoheptadecanoyllipoteichoic acid (n=24), linked, unsubstituted <==> (24) udp + Anteisoheptadecanoyllipoteichoic acid (n=24), linked, glucose substituted (R1456)
   24 UDP-glucose + Anteisoheptadecanoyllipoteichoic acid (n=24), linked, unsubstituted ⇌ 24 UDP + Anteisoheptadecanoyllipoteichoic acid (n=24), linked, glucose substituted  (cytoplasm)

638. h2o + cdpglyc --> cmp + glyc3p (R1508)
   H2O + CDPglycerol → CMP + Glycerol-3-phosphate  (cytoplasm)

639. glyc3p + tdeACP --> ACP + 1tdec7eg3p (R0604)
   Tetradecenoyl-ACP + Glycerol-3-phosphate → ACP + 1-tetradec-7-enoyl-sn-glycerol 3-phosphate  (cytoplasm)
   Genes: CAC1746 and CAC2500

640. coa + 12-methyl-tridecanoyl-ACP <==> fa1coa + ACP (R1322)
   CoA + 12-methyl-tridecanoyl-ACP ⇌ ACP + fa1coa  (cytoplasm)
   Genes: CAC3575

641. fa1coa + 1-isotetradecanoyl-sn-glycerol 3-phosphate --> coa + 1,2-diisotetradecanoyl-sn-glycerol 3-phosphate (R0326)
   fa1coa + 1-isotetradecanoyl-sn-glycerol 3-phosphate → CoA + 1,2-diisotetradecanoyl-sn-glycerol 3-phosphate  (cytoplasm)
   Genes: CAC0965

642. atp + 1,2-Diisotetradecanoyl-sn-glycerol <==> adp + 1,2-diisotetradecanoyl-sn-glycerol 3-phosphate (R0416)
   ATP + 1,2-Diisotetradecanoyl-sn-glycerol ⇌ ADP + 1,2-diisotetradecanoyl-sn-glycerol 3-phosphate  (cytoplasm)
   Genes: CAC1294

643. glyc3p + fa1coa --> coa + 1-isotetradecanoyl-sn-glycerol 3-phosphate (R0610)
   fa1coa + Glycerol-3-phosphate → CoA + 1-isotetradecanoyl-sn-glycerol 3-phosphate  (cytoplasm)
   Genes: CAC1746 and CAC2500

644. coa + myrsACP <==> tdcoa + ACP (R1323)
   CoA + Myristoyl-ACP ⇌ ACP + Myristoyl-CoA  (cytoplasm)
   Genes: CAC3575

645. tdcoa + 1tdecg3p --> coa + pa140 (R0334)
   1-tetradecanoyl-sn-glycerol 3-phosphate + Myristoyl-CoA → CoA + 1,2-ditetradecanoyl-sn-glycerol 3-phosphate  (cytoplasm)
   Genes: CAC0965

646. atp + 12dgr140 <==> adp + pa140 (R0420)
   ATP + 1,2-Diacyl-sn-glycerol ditetradecanoyl ⇌ ADP + 1,2-ditetradecanoyl-sn-glycerol 3-phosphate  (cytoplasm)
   Genes: CAC1294

647. glyc3p + tdcoa --> coa + 1tdecg3p (R0617)
   Myristoyl-CoA + Glycerol-3-phosphate → CoA + 1-tetradecanoyl-sn-glycerol 3-phosphate  (cytoplasm)
   Genes: CAC1746 and CAC2500

648. myrsACP + 1tdecg3p --> ACP + pa140 (R0329)
   Myristoyl-ACP + 1-tetradecanoyl-sn-glycerol 3-phosphate → ACP + 1,2-ditetradecanoyl-sn-glycerol 3-phosphate  (cytoplasm)
   Genes: CAC0965

649. coa + hedacp <==> pmtcoa + ACP (R1324)
   CoA + hexadecanoyl-acp ⇌ ACP + Palmitoyl-CoA  (cytoplasm)
   Genes: CAC3575

650. pmtcoa + 1hdecg3p --> coa + pa160 (R0328)
   Palmitoyl-CoA + 1-hexadecanoyl-sn-glycerol 3-phosphate → CoA + 1,2-dihexadecanoyl-sn-glycerol 3-phosphate  (cytoplasm)
   Genes: CAC0965

651. atp + 12dgr160 <==> adp + pa160 (R0409)
   ATP + 1,2-Diacyl-sn-glycerol dihexadecanoyl ⇌ ADP + 1,2-dihexadecanoyl-sn-glycerol 3-phosphate  (cytoplasm)
   Genes: CAC1294

652. glyc3p + pmtcoa --> coa + 1hdecg3p (R0607)
   Palmitoyl-CoA + Glycerol-3-phosphate → CoA + 1-hexadecanoyl-sn-glycerol 3-phosphate  (cytoplasm)
   Genes: CAC1746 and CAC2500

653. palmACP + 1hdecg3p --> ACP + pa160 (R0335)
   1-hexadecanoyl-sn-glycerol 3-phosphate + Palmitoyl-ACP → ACP + 1,2-dihexadecanoyl-sn-glycerol 3-phosphate  (cytoplasm)
   Genes: CAC0965

654. malcoa + ACP <==> coa + malACP (R1325)
   ACP + Malonyl-CoA ⇌ CoA + Malonyl-acyl-carrierprotein-  (cytoplasm)
   Genes: CAC3575

655. h + malACP + 8-methyl-decanoyl-ACP --> co2 + ACP + 10-methyl-3-oxo-dodecanoyl-ACP (R0706)
   H+ + Malonyl-acyl-carrierprotein- + 8-methyl-decanoyl-ACP → CO2 + ACP + 10-methyl-3-oxo-dodecanoyl-ACP  (cytoplasm)
   Genes: CAC2008 and CAC3578 or CAC3573 and CAC3578

656. coa + 13-methyl-tetra-decanoyl-ACP <==> fa3coa + ACP (R1326)
   CoA + 13-methyl-tetra-decanoyl-ACP ⇌ ACP + fa3coa  (cytoplasm)
   Genes: CAC3575

657. fa3coa + 1-isopentadecanoyl-sn-glycerol 3-phosphate --> coa + 1,2-diisopentadecanoyl-sn-glycerol 3-phosphate (R0324)
   fa3coa + 1-isopentadecanoyl-sn-glycerol 3-phosphate → CoA + 1,2-diisopentadecanoyl-sn-glycerol 3-phosphate  (cytoplasm)
   Genes: CAC0965

658. atp + 1,2-Diisopentadecanoyl-sn-glycerol <==> adp + 1,2-diisopentadecanoyl-sn-glycerol 3-phosphate (R0413)
   ATP + 1,2-Diisopentadecanoyl-sn-glycerol ⇌ ADP + 1,2-diisopentadecanoyl-sn-glycerol 3-phosphate  (cytoplasm)
   Genes: CAC1294

659. glyc3p + fa3coa --> coa + 1-isopentadecanoyl-sn-glycerol 3-phosphate (R0611)
   fa3coa + Glycerol-3-phosphate → CoA + 1-isopentadecanoyl-sn-glycerol 3-phosphate  (cytoplasm)
   Genes: CAC1746 and CAC2500

660. coa + 14-methyl-hexa-decanoyl-ACP <==> fa12coa + ACP (R1327)
   CoA + 14-methyl-hexa-decanoyl-ACP ⇌ ACP + fa12coa  (cytoplasm)
   Genes: CAC3575

661. fa12coa + 1-anteisoheptadecanoyl-sn-glycerol 3-phosphate --> coa + 1,2-dianteisoheptadecanoyl-sn-glycerol 3-phosphate (R0320)
   fa12coa + 1-anteisoheptadecanoyl-sn-glycerol 3-phosphate → CoA + 1,2-dianteisoheptadecanoyl-sn-glycerol 3-phosphate  (cytoplasm)
   Genes: CAC0965

662. atp + 1,2-Dianteisoheptadecanoyl-sn-glycerol <==> adp + 1,2-dianteisoheptadecanoyl-sn-glycerol 3-phosphate (R0418)
   ATP + 1,2-Dianteisoheptadecanoyl-sn-glycerol ⇌ ADP + 1,2-dianteisoheptadecanoyl-sn-glycerol 3-phosphate  (cytoplasm)
   Genes: CAC1294

663. glyc3p + fa12coa --> coa + 1-anteisoheptadecanoyl-sn-glycerol 3-phosphate (R0614)
   fa12coa + Glycerol-3-phosphate → CoA + 1-anteisoheptadecanoyl-sn-glycerol 3-phosphate  (cytoplasm)
   Genes: CAC1746 and CAC2500

664. coa + 12-methyl-tetra-decanoyl-ACP <==> fa4coa + ACP (R1328)
   CoA + 12-methyl-tetra-decanoyl-ACP ⇌ ACP + fa4coa  (cytoplasm)
   Genes: CAC3575

665. fa4coa + 1-anteisopentadecanoyl-sn-glycerol 3-phosphate --> coa + 1,2-dianteisopentadecanoyl-sn-glycerol 3-phosphate (R0330)
   fa4coa + 1-anteisopentadecanoyl-sn-glycerol 3-phosphate → CoA + 1,2-dianteisopentadecanoyl-sn-glycerol 3-phosphate  (cytoplasm)
   Genes: CAC0965

666. atp + 1,2-Dianteisopentadecanoyl-sn-glycerol <==> adp + 1,2-dianteisopentadecanoyl-sn-glycerol 3-phosphate (R0415)
   ATP + 1,2-Dianteisopentadecanoyl-sn-glycerol ⇌ ADP + 1,2-dianteisopentadecanoyl-sn-glycerol 3-phosphate  (cytoplasm)
   Genes: CAC1294

667. glyc3p + fa4coa --> coa + 1-anteisopentadecanoyl-sn-glycerol 3-phosphate (R0606)
   fa4coa + Glycerol-3-phosphate → CoA + 1-anteisopentadecanoyl-sn-glycerol 3-phosphate  (cytoplasm)
   Genes: CAC1746 and CAC2500

668. coa + 15-methyl-hexa-decanoyl-ACP <==> fa11coa + ACP (R1329)
   CoA + 15-methyl-hexa-decanoyl-ACP ⇌ ACP + fa11coa  (cytoplasm)
   Genes: CAC3575

669. fa11coa + 1-isoheptadecanoyl-sn-glycerol 3-phosphate --> coa + 1,2-diisoheptadecanoyl-sn-glycerol 3-phosphate (R0323)
   fa11coa + 1-isoheptadecanoyl-sn-glycerol 3-phosphate → CoA + 1,2-diisoheptadecanoyl-sn-glycerol 3-phosphate  (cytoplasm)
   Genes: CAC0965

670. atp + 1,2-Diisoheptadecanoyl-sn-glycerol <==> adp + 1,2-diisoheptadecanoyl-sn-glycerol 3-phosphate (R0421)
   ATP + 1,2-Diisoheptadecanoyl-sn-glycerol ⇌ ADP + 1,2-diisoheptadecanoyl-sn-glycerol 3-phosphate  (cytoplasm)
   Genes: CAC1294

671. glyc3p + fa11coa --> coa + 1-isoheptadecanoyl-sn-glycerol 3-phosphate (R0613)
   fa11coa + Glycerol-3-phosphate → CoA + 1-isoheptadecanoyl-sn-glycerol 3-phosphate  (cytoplasm)
   Genes: CAC1746 and CAC2500

672. coa + Octodecanoyl-ACP <==> stcoa + ACP (R1330)
   CoA + Octodecanoyl-ACP ⇌ ACP + strcoa  (cytoplasm)
   Genes: CAC3575

673. stcoa + 1odecg3p --> coa + pa180 (R0332)
   1-octadecanoyl-sn-glycerol 3-phosphate + strcoa → CoA + 1,2-dioctadecanoyl-sn-glycerol 3-phosphate  (cytoplasm)
   Genes: CAC0965

674. atp + 12dgr180 <==> adp + pa180 (R0412)
   ATP + 1,2-Diacyl-sn-glycerol dioctadecanoyl ⇌ ADP + 1,2-dioctadecanoyl-sn-glycerol 3-phosphate  (cytoplasm)
   Genes: CAC1294

675. glyc3p + stcoa --> coa + 1odecg3p (R0619)
   strcoa + Glycerol-3-phosphate → CoA + 1-octadecanoyl-sn-glycerol 3-phosphate  (cytoplasm)
   Genes: CAC1746 and CAC2500

676. ocdACP + 1odecg3p --> ACP + pa180 (R0322)
   Octadecanoyl-ACP + 1-octadecanoyl-sn-glycerol 3-phosphate → ACP + 1,2-dioctadecanoyl-sn-glycerol 3-phosphate  (cytoplasm)
   Genes: CAC0965

677. h2o + 1odecg3p <==> h + glyc3p + ocdca (R1417)
   H2O + 1-octadecanoyl-sn-glycerol 3-phosphate ⇌ H+ + Glycerol-3-phosphate + ocdca  (cytoplasm)
   Genes: CAP0133 or CAC2246

678. glyc3p + ddcaACP --> ACP + 1ddecg3p (R0605)
   Dodecanoyl-ACP + Glycerol-3-phosphate → ACP + 1-dodecanoyl-sn-glycerol 3-phosphate  (cytoplasm)
   Genes: CAC1746 and CAC2500

679. ddcaACP + 1ddecg3p --> ACP + pa120 (R0321)
   Dodecanoyl-ACP + 1-dodecanoyl-sn-glycerol 3-phosphate → ACP + 1,2-didodecanoyl-sn-glycerol 3-phosphate  (cytoplasm)
   Genes: CAC0965

680. h2o + 1ddecg3p <==> h + glyc3p + ddca (R1409)
   H2O + 1-dodecanoyl-sn-glycerol 3-phosphate ⇌ H+ + Glycerol-3-phosphate + ddca  (cytoplasm)
   Genes: CAP0133 or CAC2246

681. glyc3p + ocdACP --> ACP + 1odecg3p (R0608)
   Octadecanoyl-ACP + Glycerol-3-phosphate → ACP + 1-octadecanoyl-sn-glycerol 3-phosphate  (cytoplasm)
   Genes: CAC1746 and CAC2500

682. glyc3p + myrsACP --> ACP + 1tdecg3p (R0609)
   Myristoyl-ACP + Glycerol-3-phosphate → ACP + 1-tetradecanoyl-sn-glycerol 3-phosphate  (cytoplasm)
   Genes: CAC1746 and CAC2500

683. h2o + 1tdecg3p <==> h + glyc3p + ttdca (R1402)
   H2O + 1-tetradecanoyl-sn-glycerol 3-phosphate ⇌ H+ + Glycerol-3-phosphate + Myristic acid  (cytoplasm)
   Genes: CAP0133 or CAC2246

684. glyc3p + hdeACP --> ACP + 1hdec9eg3p (R0612)
   Hexadecenoyl-ACP + Glycerol-3-phosphate → ACP + 1-hexadec-9-enoyl-sn-glycerol 3-phosphate  (cytoplasm)
   Genes: CAC1746 and CAC2500

685. hdeACP + 1hdec9eg3p --> ACP + pa161 (R0331)
   Hexadecenoyl-ACP + 1-hexadec-9-enoyl-sn-glycerol 3-phosphate → ACP + 1,2-dihexadec-9-enoyl-sn-glycerol 3-phosphate  (cytoplasm)
   Genes: CAC0965

686. atp + 12dgr161 <==> adp + pa161 (R0419)
   ATP + 1,2-Diacyl-sn-glycerol dihexadec-9-enoyl ⇌ ADP + 1,2-dihexadec-9-enoyl-sn-glycerol 3-phosphate  (cytoplasm)
   Genes: CAC1294

687. h2o + 1hdec9eg3p <==> h + glyc3p + hdcea (R1381)
   H2O + 1-hexadec-9-enoyl-sn-glycerol 3-phosphate ⇌ H+ + Glycerol-3-phosphate + hexadecenoate  (cytoplasm)
   Genes: CAP0133 or CAC2246

688. glyc3p + fa6coa --> coa + 1-isohexadecanoyl-sn-glycerol 3-phosphate (R0615)
   fa6coa + Glycerol-3-phosphate → CoA + 1-isohexadecanoyl-sn-glycerol 3-phosphate  (cytoplasm)
   Genes: CAC1746 and CAC2500

689. glyc3p + octeACP --> ACP + 1odec11eg3p (R0616)
   Octadecenoyl-ACP + Glycerol-3-phosphate → ACP + 1-octadec-11-enoyl-sn-glycerol 3-phosphate  (cytoplasm)
   Genes: CAC1746 and CAC2500

690. octeACP + 1odec11eg3p --> ACP + pa181 (R0333)
   Octadecenoyl-ACP + 1-octadec-11-enoyl-sn-glycerol 3-phosphate → ACP + 1,2-dioctadec-11-enoyl-sn-glycerol 3-phosphate  (cytoplasm)
   Genes: CAC0965

691. atp + 12dgr181 <==> adp + pa181 (R0417)
   ATP + 1,2-Diacyl-sn-glycerol dioctadec-11-enoyl ⇌ ADP + 1,2-dioctadec-11-enoyl-sn-glycerol 3-phosphate  (cytoplasm)
   Genes: CAC1294

692. h2o + 1odec11eg3p <==> h + glyc3p + ocdcea (R1412)
   H2O + 1-octadec-11-enoyl-sn-glycerol 3-phosphate ⇌ H+ + Glycerol-3-phosphate + octadecenoate  (cytoplasm)
   Genes: CAP0133 or CAC2246

693. glyc3p + palmACP --> ACP + 1hdecg3p (R0618)
   Palmitoyl-ACP + Glycerol-3-phosphate → ACP + 1-hexadecanoyl-sn-glycerol 3-phosphate  (cytoplasm)
   Genes: CAC1746 and CAC2500

694. h2o + 1hdecg3p <==> h + glyc3p + hdca (R1397)
   H2O + 1-hexadecanoyl-sn-glycerol 3-phosphate ⇌ H+ + Glycerol-3-phosphate + Palmitate  (cytoplasm)
   Genes: CAP0133 or CAC2246 Closed in the default model.

695. h2o + g3pe <==> glyc3p + etha (R1365)
   H2O + Glycerophosphoethanolamine ⇌ Glycerol-3-phosphate + Aminoethanol  (cytoplasm)
   Genes: CAP0015 or CAC0430

696. h2o + g3pc <==> glyc3p + chol (R1366)
   H2O + Glycerophosphocholine ⇌ Glycerol-3-phosphate + Choline  (cytoplasm)
   Genes: CAP0015 or CAC0430

697. h2o + 2odec11eg3p <==> h + glyc3p + ocdcea (R1382)
   H2O + 2-octadec-11-enoyl-sn-glycerol 3-phosphate ⇌ H+ + Glycerol-3-phosphate + octadecenoate  (cytoplasm)
   Genes: CAP0133 or CAC2246

698. h2o + 2tdec7eg3p <==> h + glyc3p + ttdcea (R1384)
   H2O + 2-tetradec-7-enoyl-sn-glycerol 3-phosphate ⇌ H+ + Glycerol-3-phosphate + tetradecenoate  (cytoplasm)
   Genes: CAP0133 or CAC2246

699. h2o + 2tdecg3p <==> h + glyc3p + ttdca (R1388)
   H2O + 2-tetradecanoyl-sn-glycerol 3-phosphate ⇌ H+ + Glycerol-3-phosphate + Myristic acid  (cytoplasm)
   Genes: CAP0133 or CAC2246

700. h2o + 2ddecg3p <==> h + glyc3p + ddca (R1395)
   H2O + 2-dodecanoyl-sn-glycerol 3-phosphate ⇌ H+ + Glycerol-3-phosphate + ddca  (cytoplasm)
   Genes: CAP0133 or CAC2246

701. h2o + 1tdec7eg3p <==> h + glyc3p + ttdcea (R1401)
   H2O + 1-tetradec-7-enoyl-sn-glycerol 3-phosphate ⇌ H+ + Glycerol-3-phosphate + tetradecenoate  (cytoplasm)
   Genes: CAP0133 or CAC2246

702. h2o + 2hdec9eg3p <==> h + glyc3p + hdcea (R1406)
   H2O + 2-hexadec-9-enoyl-sn-glycerol 3-phosphate ⇌ H+ + Glycerol-3-phosphate + hexadecenoate  (cytoplasm)
   Genes: CAP0133 or CAC2246

703. h2o + 2odecg3p <==> h + glyc3p + ocdca (R1414)
   H2O + 2-octadecanoyl-sn-glycerol 3-phosphate ⇌ H+ + Glycerol-3-phosphate + ocdca  (cytoplasm)
   Genes: CAP0133 or CAC2246

704. h2o + 2hdecg3p <==> h + glyc3p + hdca (R1419)
   H2O + 2-hexadecanoyl-sn-glycerol 3-phosphate ⇌ H+ + Glycerol-3-phosphate + Palmitate  (cytoplasm)
   Genes: CAP0133 or CAC2246

705. h2o + 1agpe160 <==> h + hdca + g3pe (R1383)
   H2O + 1-Acyl-sn-glycero-3-phosphoethanolamine hexadecanoyl ⇌ H+ + Glycerophosphoethanolamine + Palmitate  (cytoplasm)
   Genes: CAP0133 or CAC2246

706. h2o + 2agpe160 <==> h + hdca + g3pe (R1385)
   H2O + 2-Acyl-sn-glycero-3-phosphoethanolamine (n-C16:0) ⇌ H+ + Glycerophosphoethanolamine + Palmitate  (cytoplasm)
   Genes: CAP0133 or CAC2246

707. h2o + 1agpg160 <==> h + hdca + g3pg (R1407)
   H2O + 1-Acyl-sn-glycero-3-phosphoglycerol hexadecanoyl ⇌ H+ + Glycerophosphoglycerol + Palmitate  (cytoplasm)
   Genes: CAP0133 or CAC2246

708. h2o + 2agpg160 <==> h + hdca + g3pg (R1413)
   H2O + 2-Acyl-sn-glycero-3-phosphoglycerol hexadecanoyl ⇌ H+ + Glycerophosphoglycerol + Palmitate  (cytoplasm)
   Genes: CAP0133 or CAC2246

709. h + atp + coa + hdca <==> ppi + amp + pmtcoa (R1531)
   H+ + ATP + CoA + Palmitate ⇌ PPi + AMP + Palmitoyl-CoA  (cytoplasm)

710. fad + pmtcoa  <==> fadh2 + hdd2coa (R1771)
   FAD + Palmitoyl-CoA ⇌ FADH2 + (2E)-Hexadecenoyl-CoA  (cytoplasm)

711. 3hhdcoa <==> h2o + hdd2coa (R0739)
   (S)-3-Hydroxyhexadecanoyl-CoA ⇌ H2O + (2E)-Hexadecenoyl-CoA  (cytoplasm)
   Genes: CAC2012 or CAC2016

712. hdca --> cpde0001 (R1700)
   Palmitate → cpde0001  (cytoplasm)

713. h2o + 2-Lysolecithin <==> g3pc + cpde0001 (R0834)
   H2O + 2-Lysolecithin ⇌ Glycerophosphocholine + cpde0001  (cytoplasm)
   Genes: CAC2246

714. h2o + 3-Lysolecithin <==> g3pc + cpde0001 (R0835)
   H2O + 3-Lysolecithin ⇌ Glycerophosphocholine + cpde0001  (cytoplasm)
   Genes: CAC2246 Closed in the default model.

715. h2o + 1agpe180 <==> g3pe + cpde0001 (R0836)
   H2O + L-2-Lysophosphatidylethanolamine ⇌ cpde0001 + Glycerophosphoethanolamine  (cytoplasm)
   Genes: CAC2246

716. h2o + L-1-Lysophosphatidylethanolamine <==> g3pe + cpde0001 (R0837)
   H2O + L-1-Lysophosphatidylethanolamine ⇌ cpde0001 + Glycerophosphoethanolamine  (cytoplasm)
   Genes: CAC2246

717. h2o + 2agpe161 <==> h + g3pe + hdcea (R1379)
   H2O + 2-Acyl-sn-glycero-3-phosphoethanolamine hexadec-9-enoyl ⇌ H+ + Glycerophosphoethanolamine + hexadecenoate  (cytoplasm)
   Genes: CAP0133 or CAC2246

718. h2o + 1agpe161 <==> h + g3pe + hdcea (R1387)
   H2O + 1-Acyl-sn-glycero-3-phosphoethanolamine hexadec-9-enoyl ⇌ H+ + Glycerophosphoethanolamine + hexadecenoate  (cytoplasm)
   Genes: CAP0133 or CAC2246

719. h2o + 1agpe180 <==> h + g3pe + ocdcea (R1389)
   H2O + L-2-Lysophosphatidylethanolamine ⇌ H+ + Glycerophosphoethanolamine + octadecenoate  (cytoplasm)
   Genes: CAP0133 or CAC2246

720. h2o + 2agpe181 <==> h + g3pe + ocdcea (R1391)
   H2O + 2-Acyl-sn-glycero-3-phosphoethanolamine octadec-11-enoyl ⇌ H+ + Glycerophosphoethanolamine + octadecenoate  (cytoplasm)
   Genes: CAP0133 or CAC2246

721. h2o + 1agpe140 <==> h + g3pe + ttdca (R1392)
   H2O + 1-Acyl-sn-glycero-3-phosphoethanolamine tetradecanoyl ⇌ H+ + Glycerophosphoethanolamine + Myristic acid  (cytoplasm)
   Genes: CAP0133 or CAC2246

722. h2o + 2agpe140 <==> h + g3pe + ttdca (R1394)
   H2O + 2-Acyl-sn-glycero-3-phosphoethanolamine tetradecanoyl ⇌ H+ + Glycerophosphoethanolamine + Myristic acid  (cytoplasm)
   Genes: CAP0133 or CAC2246

723. h2o + 2agpe180 <==> h + g3pe + ocdca (R1396)
   H2O + 2-Acyl-sn-glycero-3-phosphoethanolamine (n-C18:0) ⇌ H+ + Glycerophosphoethanolamine + ocdca  (cytoplasm)
   Genes: CAP0133 or CAC2246

724. h2o + 1agpe141 <==> h + g3pe + ttdcea (R1400)
   H2O + 1-Acyl-sn-glycero-3-phosphoethanolamine tetradec-7-enoyl ⇌ H+ + Glycerophosphoethanolamine + tetradecenoate  (cytoplasm)
   Genes: CAP0133 or CAC2246

725. h2o + 2agpe120 <==> h + g3pe + ddca (R1403)
   H2O + 2-Acyl-sn-glycero-3-phosphoethanolamine dodecanoyl ⇌ H+ + Glycerophosphoethanolamine + ddca  (cytoplasm)
   Genes: CAP0133 or CAC2246

726. h2o + 1agpe120 <==> h + g3pe + ddca (R1405)
   H2O + 1-Acyl-sn-glycero-3-phosphoethanolamine dodecanoyl ⇌ H+ + Glycerophosphoethanolamine + ddca  (cytoplasm)
   Genes: CAP0133 or CAC2246

727. h2o + 2agpe141 <==> h + g3pe + ttdcea (R1411)
   H2O + 2-Acyl-sn-glycero-3-phosphoethanolamine tetradec-7-enoyl ⇌ H+ + Glycerophosphoethanolamine + tetradecenoate  (cytoplasm)
   Genes: CAP0133 or CAC2246

728. h2o + 2agpg141 <==> h + g3pg + ttdcea (R1416)
   H2O + 2-Acyl-sn-glycero-3-phosphoglycerol tetradec-7-enoyl ⇌ H+ + Glycerophosphoglycerol + tetradecenoate  (cytoplasm)
   Genes: CAP0133 or CAC2246

729. h2o + 2agpg181 <==> h + g3pg + ocdcea (R1378)
   H2O + 2-Acyl-sn-glycero-3-phosphoglycerol octadec-11-enoyl ⇌ H+ + Glycerophosphoglycerol + octadecenoate  (cytoplasm)
   Genes: CAP0133 or CAC2246

730. h2o + 1agpg140 <==> h + g3pg + ttdca (R1386)
   H2O + 1-Acyl-sn-glycero-3-phosphoglycerol tetradecanoyl ⇌ H+ + Glycerophosphoglycerol + Myristic acid  (cytoplasm)
   Genes: CAP0133 or CAC2246

731. h2o + 1agpg120 <==> h + ddca + g3pg (R1390)
   H2O + 1-Acyl-sn-glycero-3-phosphoglycerol dodecanoyl ⇌ H+ + Glycerophosphoglycerol + ddca  (cytoplasm)
   Genes: CAP0133 or CAC2246

732. h2o + 2agpg120 <==> h + ddca + g3pg (R1410)
   H2O + 2-Acyl-sn-glycero-3-phosphoglycerol dodecanoyl ⇌ H+ + Glycerophosphoglycerol + ddca  (cytoplasm)
   Genes: CAP0133 or CAC2246

733. h2o + 1agpg180 <==> h + ocdca + g3pg (R1393)
   H2O + 1-Acyl-sn-glycero-3-phosphoglycerol octadecanoyl ⇌ H+ + Glycerophosphoglycerol + ocdca  (cytoplasm)
   Genes: CAP0133 or CAC2246

734. h2o + 2agpg180 <==> h + ocdca + g3pg (R1408)
   H2O + 2-Acyl-sn-glycero-3-phosphoglycerol octadecanoyl ⇌ H+ + Glycerophosphoglycerol + ocdca  (cytoplasm)
   Genes: CAP0133 or CAC2246

735. h2o + 1agpg161 <==> h + g3pg + hdcea (R1398)
   H2O + 1-Acyl-sn-glycero-3-phosphoglycerol hexadec-9-enoyl ⇌ H+ + Glycerophosphoglycerol + hexadecenoate  (cytoplasm)
   Genes: CAP0133 or CAC2246

736. h2o + 1agpg181 <==> h + g3pg + ocdcea (R1399)
   H2O + 1-Acyl-sn-glycero-3-phosphoglycerol octadec-11-enoyl ⇌ H+ + Glycerophosphoglycerol + octadecenoate  (cytoplasm)
   Genes: CAP0133 or CAC2246

737. h2o + 2agpg140 <==> h + g3pg + ttdca (R1404)
   H2O + 2-Acyl-sn-glycero-3-phosphoglycerol tetradecanoyl ⇌ H+ + Glycerophosphoglycerol + Myristic acid  (cytoplasm)
   Genes: CAP0133 or CAC2246

738. h2o + 2agpg161 <==> h + g3pg + hdcea (R1415)
   H2O + 2-Acyl-sn-glycero-3-phosphoglycerol hexadec-9-enoyl ⇌ H+ + Glycerophosphoglycerol + hexadecenoate  (cytoplasm)
   Genes: CAP0133 or CAC2246

739. h2o + 1agpg141 <==> h + g3pg + ttdcea (R1418)
   H2O + 1-Acyl-sn-glycero-3-phosphoglycerol tetradec-7-enoyl ⇌ H+ + Glycerophosphoglycerol + tetradecenoate  (cytoplasm)
   Genes: CAP0133 or CAC2246

740. etha --> nh4 + acald (R1021)
   Aminoethanol → NH3 + Acetaldehyde  (cytoplasm)
   Genes: CAC2717 and CAC2718

741. nad + coa + acald <==> nadh + accoa + h (R1420)
   NAD + CoA + Acetaldehyde ⇌ NADH + H+ + Acetyl-CoA  (cytoplasm)
   Genes: CAP0162 or CAP0035

742. atp + accoa + hco3 <==> adp + pi + h + malcoa (R0849)
   ATP + Acetyl-CoA + H2CO3 ⇌ H+ + Phosphate + ADP + Malonyl-CoA  (cytoplasm)
   Genes: CAC2289 Closed in the default model.

743. accoa + btn_co2 <==> malcoa + btn_cbxl (R1285)
   Acetyl-CoA + Carboxybiotin-carboxyl-carrier protein ⇌ Malonyl-CoA + Holo-[carboxylase]  (cytoplasm)
   Genes: CAC3568 and CAC3569

744. atp + hco3 + btn_cbxl <==> adp + pi + h + btn_co2 (R1289)
   ATP + H2CO3 + Holo-[carboxylase] ⇌ H+ + Phosphate + ADP + Carboxybiotin-carboxyl-carrier protein  (cytoplasm)
   Genes: CAC3570 and CAC3572 and CAC0589

745. btamp + Apo-[carboxylase] <==> amp + btn_cbxl (R1733)
   Biotinyl-5-AMP + Apo-[carboxylase] ⇌ AMP + Holo-[carboxylase]  (cytoplasm)

746. accoa + tdcoa <==> coa + 3ohdcoa (R1046)
   Acetyl-CoA + Myristoyl-CoA ⇌ CoA + 3-Oxopalmitoyl-CoA  (cytoplasm)
   Genes: CAC2873

747. nad + 3hhdcoa <==> nadh + h + 3ohdcoa (R1010)
   NAD + (S)-3-Hydroxyhexadecanoyl-CoA ⇌ NADH + H+ + 3-Oxopalmitoyl-CoA  (cytoplasm)
   Genes: CAC2708

748. accoa + hxcoa <==> coa + 3oocoa (R1047)
   Acetyl-CoA + Hexanoyl-CoA ⇌ CoA + 3-Oxooctanoyl-CoA  (cytoplasm)
   Genes: CAC2873

749. nad + 3hocoa <==> nadh + h + 3oocoa (R1011)
   NAD + (S)-Hydroxyoctanoyl-CoA ⇌ NADH + H+ + 3-Oxooctanoyl-CoA  (cytoplasm)
   Genes: CAC2708

750. accoa + dccoa <==> coa + 3oddcoa (R1048)
   Acetyl-CoA + Decanoyl-CoA ⇌ CoA + 3-Oxododecanoyl-CoA  (cytoplasm)
   Genes: CAC2873

751. nad + 3hddcoa <==> nadh + h + 3oddcoa (R1013)
   NAD + (S)-3-Hydroxydodecanoyl-CoA ⇌ NADH + H+ + 3-Oxododecanoyl-CoA  (cytoplasm)
   Genes: CAC2708

752. accoa + ddcoa <==> coa + 3otdcoa (R1049)
   Acetyl-CoA + Lauroyl-CoA ⇌ CoA + 3-Oxotetradecanoyl-CoA  (cytoplasm)
   Genes: CAC2873

753. nad + 3htdcoa <==> nadh + h + 3otdcoa (R1014)
   NAD + (S)-3-Hydroxytetradecanoyl-CoA ⇌ NADH + H+ + 3-Oxotetradecanoyl-CoA  (cytoplasm)
   Genes: CAC2708

754. accoa + ppcoa <==> coa + 2maacoa (R1050)
   Acetyl-CoA + Propionyl-CoA ⇌ CoA + 2-Methylacetoacetyl-CoA  (cytoplasm)
   Genes: CAC2873

755. nad + 3hmbcoa <==> nadh + h + 2maacoa (R1009)
   NAD + 2-methyl-3-hydroxy-butyryl-CoA ⇌ NADH + H+ + 2-Methylacetoacetyl-CoA  (cytoplasm)
   Genes: CAC2708

756. accoa + occoa <==> coa + 3odcoa (R1051)
   Acetyl-CoA + Octanoyl-CoA ⇌ CoA + 3-Oxodecanoyl-CoA  (cytoplasm)
   Genes: CAC2873

757. nad + 3hdccoa <==> nadh + h + 3odcoa (R1015)
   NAD + (S)-Hydroxydecanoyl-CoA ⇌ NADH + H+ + 3-Oxodecanoyl-CoA  (cytoplasm)
   Genes: CAC2708

758. accoa + btcoa <==> coa + 3ohcoa (R1053)
   Acetyl-CoA + Butyryl-CoA ⇌ CoA + 3-Oxohexanoyl-CoA  (cytoplasm)
   Genes: CAC2873 or CAP0078

759. nad + 3hhcoa <==> nadh + h + 3ohcoa (R1008)
   NAD + (S)-Hydroxyhexanoyl-CoA ⇌ NADH + H+ + 3-Oxohexanoyl-CoA  (cytoplasm)
   Genes: CAC2708

760. (2) accoa <==> coa + aacoa (R1054)
   2 Acetyl-CoA ⇌ CoA + Acetoacetyl-CoA  (cytoplasm)
   Genes: CAC2873 or CAP0078

761. nad + 3hbycoa <==> nadh + h + aacoa (R1005)
   NAD + (S)-3-Hydroxybutyryl-CoA ⇌ NADH + H+ + Acetoacetyl-CoA  (cytoplasm)
   Genes: CAC2708

762. nadp + 3hbycoa <==> nadph + h + aacoa (R1006)
   NADP + (S)-3-Hydroxybutyryl-CoA ⇌ H+ + NADPH + Acetoacetyl-CoA  (cytoplasm)
   Genes: CAC2708 Closed in the default model.

763. btcoa + acac <==> but + aacoa (R1424)
   Butyryl-CoA + Acetoacetate ⇌ Acetoacetyl-CoA + Butyrate  (cytoplasm)
   Genes: CAP0163 and CAP0164

764. h2o + accoa + 3mob --> coa + h + 3c3hmp (R1202)
   H2O + Acetyl-CoA + 3-Methyl-2-oxobutanoate → H+ + CoA + 2-Isopropylmalate  (cytoplasm)
   Genes: CAC3174 or CAC0273

765. 3c3hmp <==> h2o + 2ippm (R1200)
   2-Isopropylmalate ⇌ H2O + 2-Isopropylmaleate  (cytoplasm)
   Genes: CAC3172 and CAC3173

766. 3c2hmp <==> h2o + 2ippm (R1201)
   3-Isopropylmalate ⇌ H2O + 2-Isopropylmaleate  (cytoplasm)
   Genes: CAC3172 and CAC3173

767. accoa + gam1p --> coa + h + acgam1p (R1224)
   Acetyl-CoA + D-Glucosamine1-phosphate → H+ + CoA + N-Acetyl-D-glucosamine1-phosphate  (cytoplasm)
   Genes: CAC3222

768. utp + acgam1p <==> ppi + uacgam (R1225)
   UTP + N-Acetyl-D-glucosamine1-phosphate ⇌ PPi + UDP-N-acetylglucosamine  (cytoplasm)
   Genes: CAC3222

769. uacgam <==> uacgala (R0504)
   UDP-N-acetylglucosamine ⇌ UDP-N-acetyl-D-galactosamine  (cytoplasm)
   Genes: CAC1429 or CAC2960 or CAC0731

770. uacgam + pep <==> pi + h + uaccg (R1043)
   Phosphoenolpyruvate + UDP-N-acetylglucosamine ⇌ H+ + Phosphate + UDP-N-acetylglucosamine enolpyruvate  (cytoplasm)
   Genes: CAC2862 or CAC3539

771. nadph + h + uaccg --> nadp + uamr (R0139)
   H+ + NADPH + UDP-N-acetylglucosamine enolpyruvate → NADP + UDP-MurNAc  (cytoplasm)
   Genes: CAC0510

772. h2o + uacgam <==> udp + acmana (R1055)
   H2O + UDP-N-acetylglucosamine ⇌ UDP + N-Acetyl-D-mannosamine  (cytoplasm)
   Genes: CAC2874 or CAC3064

773. atp + acmana <==> adp + acmanap (R0387)
   ATP + N-Acetyl-D-mannosamine ⇌ ADP + N-Acetylmannosamine 6-phosphate  (cytoplasm)
   Genes: CAC1086

774. h2o + pep + acmana --> pi + h + acnam (R0819)
   H2O + Phosphoenolpyruvate + N-Acetyl-D-mannosamine → H+ + Phosphate + Neu5Ac  (cytoplasm)
   Genes: CAC2187

775. (24) uacgam + Anteisopentadecanoyllipoteichoic acid (n=24), linked, unsubstituted <==> (24) udp + Anteisopentadecanoyllipoteichoic acid (n=24), linked, N-acetyl-D-glucosamine (R1058)
   24 UDP-N-acetylglucosamine + Anteisopentadecanoyllipoteichoic acid (n=24), linked, unsubstituted ⇌ 24 UDP + Anteisopentadecanoyllipoteichoic acid (n=24), linked, N-acetyl-D-glucosamine  (cytoplasm)
   Genes: CAC2875

776. (24) uacgam + Isohexadecanoyllipoteichoic acid (n=24), linked, unsubstituted <==> (24) udp + Isohexadecanoyllipoteichoic acid (n=24), linked, N-acetyl-D-glucosamine (R1059)
   24 UDP-N-acetylglucosamine + Isohexadecanoyllipoteichoic acid (n=24), linked, unsubstituted ⇌ 24 UDP + Isohexadecanoyllipoteichoic acid (n=24), linked, N-acetyl-D-glucosamine  (cytoplasm)
   Genes: CAC2875

777. (24) uacgam + Palmitoyllipoteichoic acid (n=24), linked, unsubstituted <==> (24) udp + Palmitoyllipoteichoic acid (n=24), linked, N-acetyl-D-glucosamine (R1062)
   24 UDP-N-acetylglucosamine + Palmitoyllipoteichoic acid (n=24), linked, unsubstituted ⇌ 24 UDP + Palmitoyllipoteichoic acid (n=24), linked, N-acetyl-D-glucosamine  (cytoplasm)
   Genes: CAC2875

778. (24) uacgam + Myristoyllipoteichoic acid (n=24), linked, unsubstituted <==> (24) udp + Myristoyllipoteichoic acid (n=24), linked, N-acetyl-D-glucosamine (R1063)
   24 UDP-N-acetylglucosamine + Myristoyllipoteichoic acid (n=24), linked, unsubstituted ⇌ 24 UDP + Myristoyllipoteichoic acid (n=24), linked, N-acetyl-D-glucosamine  (cytoplasm)
   Genes: CAC2875

779. (24) uacgam + Isotetradecanoyllipoteichoic acid (n=24), linked, unsubstituted <==> (24) udp + Isotetradecanoyllipoteichoic acid (n=24), linked, N-acetyl-D-glucosamine (R1065)
   24 UDP-N-acetylglucosamine + Isotetradecanoyllipoteichoic acid (n=24), linked, unsubstituted ⇌ 24 UDP + Isotetradecanoyllipoteichoic acid (n=24), linked, N-acetyl-D-glucosamine  (cytoplasm)
   Genes: CAC2875

780. (24) uacgam + Isopentadecanoyllipoteichoic acid (n=24), linked, unsubstituted <==> (24) udp + Isopentadecanoyllipoteichoic acid (n=24), linked, N-acetyl-D-glucosamine (R1066)
   24 UDP-N-acetylglucosamine + Isopentadecanoyllipoteichoic acid (n=24), linked, unsubstituted ⇌ 24 UDP + Isopentadecanoyllipoteichoic acid (n=24), linked, N-acetyl-D-glucosamine  (cytoplasm)
   Genes: CAC2875

781. uacgam + cdpglyc <==> cpde0004 (R1641)
   UDP-N-acetylglucosamine + CDPglycerol ⇌ cpde0004  (cytoplasm)

782. uacgam <==> uacmam (R1642)
   UDP-N-acetylglucosamine ⇌ UDP-N-acetyl-D-mannosamine  (cytoplasm)
   Genes: CAC2874 or CAC3064

783. h + accoa + malACP  --> co2 + coa + actACP (R1763)
   H+ + Acetyl-CoA + Malonyl-acyl-carrierprotein- → CO2 + CoA + Acetoacetyl-ACP  (cytoplasm)

784. nad + etoh <==> nadh + h + acald (R1422)
   NAD + Ethanol ⇌ NADH + H+ + Acetaldehyde  (cytoplasm)
   Genes: CAP0162 or CAP0035

785. nadph + h + 10-methyl-3-oxo-dodecanoyl-ACP <==> nadp + 10-methyl-3-hydroxy-dodecanoyl-ACP (R0954)
   H+ + NADPH + 10-methyl-3-oxo-dodecanoyl-ACP ⇌ NADP + 10-methyl-3-hydroxy-dodecanoyl-ACP  (cytoplasm)
   Genes: CAC2626 or CAC3462 or CAC3574

786. 10-methyl-3-hydroxy-dodecanoyl-ACP <==> h2o + 10-methyl-trans-dodec-2-enoyl-ACP (R1313)
   10-methyl-3-hydroxy-dodecanoyl-ACP ⇌ H2O + 10-methyl-trans-dodec-2-enoyl-ACP  (cytoplasm)
   Genes: CAC3571

787. nadph + h + 10-methyl-trans-dodec-2-enoyl-ACP --> nadp + 10-methyl-dodecanoyl-ACP (R1576)
   H+ + NADPH + 10-methyl-trans-dodec-2-enoyl-ACP → NADP + 10-methyl-dodecanoyl-ACP  (cytoplasm)

788. h + malACP + 10-methyl-dodecanoyl-ACP --> co2 + ACP + 12-methyl-3-oxo-tetra-decanoyl-ACP (R0718)
   H+ + Malonyl-acyl-carrierprotein- + 10-methyl-dodecanoyl-ACP → CO2 + ACP + 12-methyl-3-oxo-tetra-decanoyl-ACP  (cytoplasm)
   Genes: CAC2008 and CAC3578 or CAC3573 and CAC3578

789. nadph + h + 12-methyl-3-oxo-tetra-decanoyl-ACP <==> nadp + 12-methyl-3-hydroxy-tetra-decanoyl-ACP (R0966)
   H+ + NADPH + 12-methyl-3-oxo-tetra-decanoyl-ACP ⇌ NADP + 12-methyl-3-hydroxy-tetra-decanoyl-ACP  (cytoplasm)
   Genes: CAC2626 or CAC3462 or CAC3574

790. 12-methyl-3-hydroxy-tetra-decanoyl-ACP <==> h2o + 12-methyl-trans-tetra-dec-2-enoyl-ACP (R1316)
   12-methyl-3-hydroxy-tetra-decanoyl-ACP ⇌ H2O + 12-methyl-trans-tetra-dec-2-enoyl-ACP  (cytoplasm)
   Genes: CAC3571

791. nadph + h + 12-methyl-trans-tetra-dec-2-enoyl-ACP --> nadp + 12-methyl-tetra-decanoyl-ACP (R1577)
   H+ + NADPH + 12-methyl-trans-tetra-dec-2-enoyl-ACP → NADP + 12-methyl-tetra-decanoyl-ACP  (cytoplasm)

792. h + malACP + 12-methyl-tetra-decanoyl-ACP --> co2 + ACP + 14-methyl-3-oxo-hexa-decanoyl-ACP (R0723)
   H+ + Malonyl-acyl-carrierprotein- + 12-methyl-tetra-decanoyl-ACP → CO2 + ACP + 14-methyl-3-oxo-hexa-decanoyl-ACP  (cytoplasm)
   Genes: CAC2008 and CAC3578 or CAC3573 and CAC3578

793. nadph + h + 14-methyl-3-oxo-hexa-decanoyl-ACP <==> nadp + 14-methyl-3-hydroxy-hexa-decanoyl-ACP (R0970)
   H+ + NADPH + 14-methyl-3-oxo-hexa-decanoyl-ACP ⇌ NADP + 14-methyl-3-hydroxy-hexa-decanoyl-ACP  (cytoplasm)
   Genes: CAC2626 or CAC3462 or CAC3574

794. 14-methyl-3-hydroxy-hexa-decanoyl-ACP <==> h2o + 14-methyl-trans-hexa-dec-2-enoyl-ACP (R1302)
   14-methyl-3-hydroxy-hexa-decanoyl-ACP ⇌ H2O + 14-methyl-trans-hexa-dec-2-enoyl-ACP  (cytoplasm)
   Genes: CAC3571

795. nadph + h + 14-methyl-trans-hexa-dec-2-enoyl-ACP --> nadp + 14-methyl-hexa-decanoyl-ACP (R1578)
   H+ + NADPH + 14-methyl-trans-hexa-dec-2-enoyl-ACP → NADP + 14-methyl-hexa-decanoyl-ACP  (cytoplasm)

796. h + malACP + 11-methyl-dodecanoyl-ACP --> co2 + ACP + 13-methyl-3-oxo-tetra-decanoyl-ACP (R0708)
   H+ + Malonyl-acyl-carrierprotein- + 11-methyl-dodecanoyl-ACP → CO2 + ACP + 13-methyl-3-oxo-tetra-decanoyl-ACP  (cytoplasm)
   Genes: CAC2008 and CAC3578 or CAC3573 and CAC3578

797. nadph + h + 13-methyl-3-oxo-tetra-decanoyl-ACP <==> nadp + 13-methyl-3-hydroxy-tetra-decanoyl-ACP (R0948)
   H+ + NADPH + 13-methyl-3-oxo-tetra-decanoyl-ACP ⇌ NADP + 13-methyl-3-hydroxy-tetra-decanoyl-ACP  (cytoplasm)
   Genes: CAC2626 or CAC3462 or CAC3574

798. 13-methyl-3-hydroxy-tetra-decanoyl-ACP <==> h2o + 13-methyl-trans-tetra-dec-2-enoyl-ACP (R1299)
   13-methyl-3-hydroxy-tetra-decanoyl-ACP ⇌ H2O + 13-methyl-trans-tetra-dec-2-enoyl-ACP  (cytoplasm)
   Genes: CAC3571

799. nadph + h + 13-methyl-trans-tetra-dec-2-enoyl-ACP --> nadp + 13-methyl-tetra-decanoyl-ACP (R1582)
   H+ + NADPH + 13-methyl-trans-tetra-dec-2-enoyl-ACP → NADP + 13-methyl-tetra-decanoyl-ACP  (cytoplasm)

800. h + malACP + 13-methyl-tetra-decanoyl-ACP --> co2 + ACP + 15-methyl-3-oxo-hexa-decanoyl-ACP (R0717)
   H+ + Malonyl-acyl-carrierprotein- + 13-methyl-tetra-decanoyl-ACP → CO2 + ACP + 15-methyl-3-oxo-hexa-decanoyl-ACP  (cytoplasm)
   Genes: CAC2008 and CAC3578 or CAC3573 and CAC3578

801. nadph + h + 15-methyl-3-oxo-hexa-decanoyl-ACP <==> nadp + 15-methyl-3-hydroxy-hexa-decanoyl-ACP (R0961)
   H+ + NADPH + 15-methyl-3-oxo-hexa-decanoyl-ACP ⇌ NADP + 15-methyl-3-hydroxy-hexa-decanoyl-ACP  (cytoplasm)
   Genes: CAC2626 or CAC3462 or CAC3574

802. 15-methyl-3-hydroxy-hexa-decanoyl-ACP <==> h2o + 15-methyl-trans-hexa-dec-2-enoyl-ACP (R1312)
   15-methyl-3-hydroxy-hexa-decanoyl-ACP ⇌ H2O + 15-methyl-trans-hexa-dec-2-enoyl-ACP  (cytoplasm)
   Genes: CAC3571

803. nadh + h + 15-methyl-trans-hexa-dec-2-enoyl-ACP --> nad + 15-methyl-hexa-decanoyl-ACP (R1573)
   NADH + H+ + 15-methyl-trans-hexa-dec-2-enoyl-ACP → NAD + 15-methyl-hexa-decanoyl-ACP  (cytoplasm)

804. h + malACP + 10-methyl-undecanoyl-ACP --> co2 + ACP + 12-methyl-3-oxo-tridecanoyl-ACP (R0709)
   H+ + Malonyl-acyl-carrierprotein- + 10-methyl-undecanoyl-ACP → CO2 + ACP + 12-methyl-3-oxo-tridecanoyl-ACP  (cytoplasm)
   Genes: CAC2008 and CAC3578 or CAC3573 and CAC3578

805. nadph + h + 12-methyl-3-oxo-tridecanoyl-ACP <==> nadp + 12-methyl-3-hydroxy-tridecanoyl-ACP (R0952)
   H+ + NADPH + 12-methyl-3-oxo-tridecanoyl-ACP ⇌ NADP + 12-methyl-3-hydroxy-tridecanoyl-ACP  (cytoplasm)
   Genes: CAC2626 or CAC3462 or CAC3574

806. 12-methyl-3-hydroxy-tridecanoyl-ACP <==> h2o + 12-methyl-trans-tridec-2-enoyl-ACP (R1298)
   12-methyl-3-hydroxy-tridecanoyl-ACP ⇌ H2O + 12-methyl-trans-tridec-2-enoyl-ACP  (cytoplasm)
   Genes: CAC3571

807. h + malACP + 8-methyl-nonanoyl-ACP --> co2 + ACP + 10-methyl-3-oxo-undecanoyl-ACP (R0710)
   H+ + Malonyl-acyl-carrierprotein- + 8-methyl-nonanoyl-ACP → CO2 + ACP + 10-methyl-3-oxo-undecanoyl-ACP  (cytoplasm)
   Genes: CAC2008 and CAC3578 or CAC3573 and CAC3578

808. nadph + h + 10-methyl-3-oxo-undecanoyl-ACP <==> nadp + 10-methyl-3-hydroxy-undecanoyl-ACP (R0950)
   H+ + NADPH + 10-methyl-3-oxo-undecanoyl-ACP ⇌ NADP + 10-methyl-3-hydroxy-undecanoyl-ACP  (cytoplasm)
   Genes: CAC2626 or CAC3462 or CAC3574

809. 10-methyl-3-hydroxy-undecanoyl-ACP <==> h2o + 10-methyl-trans-undec-2-enoyl-ACP (R1306)
   10-methyl-3-hydroxy-undecanoyl-ACP ⇌ H2O + 10-methyl-trans-undec-2-enoyl-ACP  (cytoplasm)
   Genes: CAC3571

810. h + malACP + 7-methyl-octanoyl-ACP --> co2 + ACP + 9-methyl-3-oxo-decanoyl-ACP (R0711)
   H+ + Malonyl-acyl-carrierprotein- + 7-methyl-octanoyl-ACP → CO2 + ACP + 9-methyl-3-oxo-decanoyl-ACP  (cytoplasm)
   Genes: CAC2008 and CAC3578 or CAC3573 and CAC3578

811. nadph + h + 9-methyl-3-oxo-decanoyl-ACP <==> nadp + 9-methyl-3-hydroxy-decanoyl-ACP (R0967)
   H+ + NADPH + 9-methyl-3-oxo-decanoyl-ACP ⇌ NADP + 9-methyl-3-hydroxy-decanoyl-ACP  (cytoplasm)
   Genes: CAC2626 or CAC3462 or CAC3574

812. 9-methyl-3-hydroxy-decanoyl-ACP <==> h2o + 9-methyl-trans-dec-2-enoyl-ACP (R1309)
   9-methyl-3-hydroxy-decanoyl-ACP ⇌ H2O + 9-methyl-trans-dec-2-enoyl-ACP  (cytoplasm)
   Genes: CAC3571

813. nadph + h + 9-methyl-trans-dec-2-enoyl-ACP --> nadp + 9-methyl-decanoyl-ACP (R1580)
   H+ + NADPH + 9-methyl-trans-dec-2-enoyl-ACP → NADP + 9-methyl-decanoyl-ACP  (cytoplasm)

814. h + malACP + 9-methyl-decanoyl-ACP --> co2 + ACP + 11-methyl-3-oxo-dodecanoyl-ACP (R0725)
   H+ + Malonyl-acyl-carrierprotein- + 9-methyl-decanoyl-ACP → CO2 + ACP + 11-methyl-3-oxo-dodecanoyl-ACP  (cytoplasm)
   Genes: CAC2008 and CAC3578 or CAC3573 and CAC3578

815. nadph + h + 11-methyl-3-oxo-dodecanoyl-ACP <==> nadp + 11-methyl-3-hydroxy-dodecanoyl-ACP (R0951)
   H+ + NADPH + 11-methyl-3-oxo-dodecanoyl-ACP ⇌ NADP + 11-methyl-3-hydroxy-dodecanoyl-ACP  (cytoplasm)
   Genes: CAC2626 or CAC3462 or CAC3574

816. 11-methyl-3-hydroxy-dodecanoyl-ACP <==> h2o + 11-methyl-trans-dodec-2-enoyl-ACP (R1291)
   11-methyl-3-hydroxy-dodecanoyl-ACP ⇌ H2O + 11-methyl-trans-dodec-2-enoyl-ACP  (cytoplasm)
   Genes: CAC3571

817. nadph + h + 11-methyl-trans-dodec-2-enoyl-ACP --> nadp + 11-methyl-dodecanoyl-ACP (R1581)
   H+ + NADPH + 11-methyl-trans-dodec-2-enoyl-ACP → NADP + 11-methyl-dodecanoyl-ACP  (cytoplasm)

818. h + hedacp + malACP --> co2 + ACP + 3-Oxooctodecanoyl-ACP (R0712)
   H+ + Malonyl-acyl-carrierprotein- + hexadecanoyl-acp → CO2 + ACP + 3-Oxooctodecanoyl-ACP  (cytoplasm)
   Genes: CAC2008 and CAC3578 or CAC3573 and CAC3578